msd-3 (WB:WBGene00009684)
Organism: Caenorhabditis elegans
Type: Gene Ontology causal activity model

Other statements:
- msd-2 (located in cell body (part of sperm)) [PMID 15975936]
- msd-2 (located in pseudopodium (part of sperm)) [PMID 15975936]